D-alanine biosynthesis in Streptococcus agalactiae serotype V (strain ATCC BAA-611 / 2603 V/R)

Class: Amino-acid biosynthesis

Sub-pathway: D-alanine from L-alanine
Step 1 of 1: Alanine racemase, gene alr (SAG1684), UniProt Q8DY10, EC 5.1.1.1
  L-alanine = D-alanine [RHEA:20249]
  Cofactors: pyridoxal 5'-phosphate
  Function: Catalyzes the interconversion of L-alanine and D-alanine. May also act on other amino acids.
  Evidence for the pathway: by sequence model
